L-arginine dehydrogenase
Rhea reaction RHEA:47632

Enzyme classification: EC 1.4.1.25, L-arginine dehydrogenase
Equation: L-arginine + NAD(+) + H2O = 5-guanidino-2-oxopentanoate + NH4(+) + NADH + H(+)
Participants:
- L-arginine [L-argininium(1+)]: CHEBI:32682; formula C6H15N4O2, charge 1; SMILES NC(=[NH2+])NCCC[C@H]([NH3+])C(=O)[O-]
- NAD(+) [NAD(1−)]: CHEBI:57540; formula C21H26N7O14P2, charge -1; SMILES NC(=O)c1ccc[n+]([C@@H]2O[C@H](COP(=O)([O-])OP(=O)([O-])OC[C@H]3O[C@@H](n4cnc5c(N)ncnc54)[C@H](O)[C@@H]3O)[C@@H](O)[C@H]2O)c1
- H2O [water]: CHEBI:15377; formula H2O, charge 0; SMILES O
- 5-guanidino-2-oxopentanoate [5-guanidino-2-oxopentanoic acid zwitterion]: CHEBI:58489; formula C6H11N3O3, charge 0; SMILES NC(=[NH2+])NCCCC(=O)C(=O)[O-]
- NH4(+) [ammonium]: CHEBI:28938; formula H4N, charge 1; SMILES [NH4+]
- NADH [NADH(2−)]: CHEBI:57945; formula C21H27N7O14P2, charge -2; SMILES NC(=O)C1=CN([C@@H]2O[C@H](COP(=O)([O-])OP(=O)([O-])OC[C@H]3O[C@@H](n4cnc5c(N)ncnc54)[C@H](O)[C@@H]3O)[C@@H](O)[C@H]2O)C=CC1
- H(+) [hydron]: CHEBI:15378; formula H, charge 1; SMILES [H+]
Reaction SMILES (left to right): NC(=[NH2+])NCCC[C@H]([NH3+])C(=O)[O-].NC(=O)C1=CC=C[N+]([C@@H]2O[C@H](COP(=O)([O-])OP(=O)([O-])OC[C@H]3O[C@@H](N4C=NC5=C4N=CN=C5N)[C@H](O)[C@@H]3O)[C@@H](O)[C@H]2O)=C1.[H]O[H]>>NC(=[NH2+])NCCCC(=O)C(=O)[O-].[H][N+]([H])([H])[H].NC(=O)C1=CN([C@@H]2O[C@H](COP(=O)([O-])OP(=O)([O-])OC[C@H]3O[C@@H](N4C=NC5=C4N=CN=C5N)[C@H](O)[C@@H]3O)[C@@H](O)[C@H]2O)C=CC1.[H+]
Status: approved, chemically balanced.
Gene Ontology function: GO:0050018 amino-acid dehydrogenase [NAD(P)+] activity
Cross-references: MetaCyc RXN-11194; KEGG R11031
Specific form of: an L-alpha-amino acid + NAD(+) + H2O = a 2-oxocarboxylate + NH4(+) + NADH + H(+) (RHEA:10396)

Enzymes curated in Swiss-Prot (1 proteins, 1 organisms):
- Pseudomonas aeruginosa (strain ATCC 15692 / DSM 22644 / CIP 104116 / JCM 14847 / LMG 12228 / 1C / PRS 101 / PAO1): dauB, NAD(P)H-dependent anabolic L-arginine dehydrogenase DauB (Q9HXE4; experimental; PMID:19139398)

Literature: PMID:19139398
